Hdgf
Organism: Mus musculus
Protein name: Hepatoma-derived growth factor

Receptors in cell-cell communication lists:
Fas (Tumor necrosis factor receptor superfamily member 6): listed by NicheNet v1; predicted
Krt1 (Keratin, type II cytoskeletal 1): listed by NicheNet v1; predicted
Ntrk1 (High affinity nerve growth factor receptor): listed by NicheNet v1; predicted
Thra (Thyroid hormone receptor alpha): listed by Yuzwa 2016